Text mining of the figure suggests these Homo sapiens genes: NGF, TNF, FAS, CASP8, CASP3, BID, CASP9, BCL2, BAX

Caption: Representation of cell signaling pathways leading to apoptosis. Apoptosis can result from the activation of the extrinsic and intrinsic apoptosis pathways. The extrinsic or membrane pathway starts by the interaction of a death ligand from the TNF (tumor necrosis factor) family, TNF, FAS-L, TRAIL (TNF related apoptotic inducing ligand), and NGF (nerve growth factor) to the respective receptors, TNF-R1, FAS, TRAIL-R1-R2, and p75-NTR, which subsequently activate a caspase cascade (caspase 8 and 3). In mitochondria-mediated apoptosis or intrinsic pathway, proteins of BCL-2 family (BAX, BAK; BCL2) and cytochrome c are released, binding to the apoptotic protease-activating factor-1 (APAF-1) and caspase 9 (CASP 9) forms a complex called the apoptosome, which is capable of recruiting caspase-9, -3 (CASP3) and -7, and inducing apoptosis. Several apoptotic regulators are also represented, such as the CASP inhibitors (namely the IAPs—inhibitor of apoptosis proteins) and the IAPS inhibitors SMAC/DIABLO (second mitochondria-derived activator of caspase/direct inhibitor of apoptosis-binding protein with low pI). In neuropathic pain (NP), oxidative stress (OS)/ROS generated exogenously or endogenously can activate p53, which activates the proapoptotic BCL-2 proteins that can inhibit the functions of the antiapoptotic proteins, such as BAX and BAK. Besides, OS can induce nerve apoptosis by activating BAX through protein kinase A (PKA) and p38 pathway. Transmembrane death receptors such as FAS, TRAIL-R1/2, and TNF-R1 can also be activated by ROS.
Paper: Apoptosis and (in) Pain—Potential Clinical Implications. Hugo Ribeiro, et al. Biomedicines. 2022 Jun;10(6):1255. PMC9219669, F2
Pathway figure: Apoptosis and (in) Pain—Potential Clinical Implications
